Pathway: heme O biosynthesis
Organism: Bartonella tribocorum (strain DSM 28219 / CCUG 45778 / CIP 105476 / IBS 506)

Class: Porphyrin-containing compound metabolism

Sub-pathway: heme O from protoheme
Step 1 of 1: Protoheme IX farnesyltransferase, gene ctaB (BT_0654), UniProt A9IQQ6, EC 2.5.1.141
  heme b + (2E,6E)-farnesyl diphosphate + H2O = Fe(II)-heme o + diphosphate [RHEA:28070]
  Location: Cell inner membrane; Multi-pass membrane protein
  Evidence for the pathway: by sequence model
